pgk1 (ZFIN:ZDB-GENE-040426-2711)
GO-CAM causal activity model. Organism: Danio rerio.

Annotated activities:
- pgk1 acts causally upstream of or within response to hypoxia [direct assay: PMID 16709914]
- pgk1 acts causally upstream of or within positive regulation of oxidative phosphorylation [mutant phenotype: PMID 28426667]